Transport systems of one family in the Transporter Classification Database ().

Two component putative spanin of 103 and 57 aas, respectively.
  Example: Spanin of Burkholderia phage BcepF1
  Proteins: A1YZZ5 - Spanin - Burkholderia phage BcepF1 - 1 TMS; a1yzz6 - Spanin - Burkholderia phage BcepF1

i-spanin/o-spanin of 104 and 57 aas, respectively, each with one N-terminal TMS.
  Example: Spanin of Burkholderia phage Maja
  Substrates: ion, protein
  Proteins: QOV06257 - QOV06257.1 I-spanin - Burkholderia phage Maja; QOV06256 - QOV06256.1 O-spanin - Burkholderia phage Maja

Spanin of 116 aas and 1 N-terminal TMS with two additional potential weakly hydrophobic TMSs.
  Example: Spanin of Myoviridae sp.
  Protein: DAH95912.1 - MAG TPA: hypothetical protein - Myoviridae sp.

Spanin of 104 aas and 1 N-terminal TMS + 2 weakly hydrophobic putative TMSs.
  Example: Spanin of Burkholderia phage BCSR52
  Protein: QRE00469 - QRE00469.1 hypothetical protein - Burkholderia phage BCSR52

Protein: WP_262545193.1

Name of this entry: The Putative Spanin5 (Spanin5) Family (TC 1.M.5).